# o-Hydroxylaminobenzoate + 2 H+ <=> Anthranilate + H2O
KEGG reaction R07734

Equation:
o-Hydroxylaminobenzoate + 2 H+ <=> Anthranilate + H2O

Compounds:
H2O (C00001, H2O)
H+ (C00080, H)
Anthranilate (C00108, C7H7NO2)
o-Hydroxylaminobenzoate (C16235, C7H7NO3)

Substrate-product pairs:
Anthranilate / o-Hydroxylaminobenzoate (RC01760)

Pathways:
Aminobenzoate degradation (map00627)
Microbial metabolism in diverse environments (map01120)

Enzymes:
(EC 1.4.-.-)

Comment:
o-hydroxylaminobenzoate reductase
